Methicillin sodium
KEGG compound C13973
Also called: Meticillin sodium; Sodium methicillin monohydrate

## Properties
- Formula: C17H19N2O6S. Na. H2O
- Exact mass: 420.0967
- Mol weight: 420.41

## Comment
- Same as: D02196

## Cross-references
- CAS: 7246-14-2
- PubChem: 854214
- ChEBI: 34836
- NIKKAJI: J252.786C
